mmu-miR-1839-3p
Mus musculus, miRTarBase

Content: experimentally tested microRNA to target interactions; genes are those of the organism named

Weak evidence from HITS-CLIP, PMID 23142080 (2):
Nectin4 Myo9a

Weak evidence from HITS-CLIP, PMID 25083871 (2):
- Grb14 (growth factor receptor bound protein 14)
- Reep3 (receptor accessory protein 3)
